Automatic matches of the figure's words to Homo sapiens gene names (unchecked): WNT7A, LRP6, LRP5

Caption: Schematic showing the proposed model of integrin-β1–Wnt7a–Decorin signalling pathway. The green cell represents the CA*β1-expressing cell, which undergoes proliferation and self-renewal with upregulation of Wnt7a. Wnt7a is secreted, promoting Wnt7a signalling within the CA*β1-expressing cell via the CBP branch of the Wnt pathway, leading to proliferation and self-renewal. Wnt7a also acts on the neighbouring, negative cell (blue/red cell) via the LRP5/6 receptor, signalling via the p300 branch of the Wnt pathway. This leads to the upregulation of Decorin expression. Decorin is secreted and acts in an autocrine manner on the negative cell via the TGF-β receptor, promoting differentiation.
Paper: Integrin signalling regulates the expansion of neuroepithelial progenitors and neurogenesis via Wnt7a and Decorin. K. Long, et al. Nat Commun. 2016;7:10354. PMC4742793, F9
Pathway figure: Integrin signalling regulates the expansion of neuroepithelial progenitors and neurogenesis via Wnt7a and Decorin
